UGDH (Homo sapiens): relations recorded in PathBank
Pathway Commons derived these pairs by rule from the database's reactions. Any PMIDs belong to those reactions, and may not test the pair.

UGDH catalyses a step that follows the step catalysed by CBS; GAPDH; HSD17B3; MDH1; MTHFD1; MTHFD2; NADSYN1; NDUFS2; NDUFS3; NDUFS7; NOS3; NQO1; XDH.
UGDH catalyses a step that precedes the step catalysed by GAPDH; GPD1; HSD17B3; LDHA; MDH1; MTHFR; NDUFS2; NDUFS3; NDUFS7; NOS3; NQO1; XDH.